MNXR114686: reaction in the MetaNetX namespace

Reaction: 3-Hydroxy-6,7,8-trimethoxy-2-naphthoate = 3-Hydroxy-7,8-dimethoxy-6-isopropoxy-2-naphthoate
Not balanced or not checked.
Compounds:
- 3-Hydroxy-6,7,8-trimethoxy-2-naphthoate (MNXM164235; chebi:190259), C14H14O6, charge 0, SMILES COC1=C(OC)C(OC)=C2C=C(C(=O)O)C(O)=CC2=C1
- 3-Hydroxy-7,8-dimethoxy-6-isopropoxy-2-naphthoate (MNXM164236; chebi:181393), C16H18O6, charge 0, SMILES COC1=C(OC(C)C)C=C2C=C(O)C(C(=O)O)=CC2=C1OC

The same reaction in each source database:
- KEGG R11389: 3-Hydroxy-6,7,8-trimethoxy-2-naphthoate <=> 3-Hydroxy-7,8-dimethoxy-6-isopropoxy-2-naphthoate
